Paper: PMC4204446
Pathway figure: Updates on Psoriasis and Cutaneous Oncology
